Physicochemical Characterization and Metabolites Identification of the Synthetic Cannabinoid MDMB-5′Br-PINACA Using In Silico and In Vitro Approaches
Physicochemical
Characterization and Metabolites Identification
of the Synthetic Cannabinoid MDMB-5′Br-PINACA Using In Silico and In Vitro Approaches. Alexandre B. Godoi, et al. Chem Res Toxicol. 2026 May 24;39(6). PMC13273808, F4

Metabolic pathway of MDMB-5′Br-PINACA in pooled human liver microsomes (pHLM)

Candidate Homo sapiens genes, from OCR of the figure and alias matching: UQCC2, GPM6B, GPM6A, METTL3, ITM2B
